# SMAD3/SMAD4
Type: complex
Organism: Homo sapiens
Identifier: SIGNOR-C9
Members: SMAD3, SMAD4

Targets:
1. SMAD3/SMAD4 (complex) up-regulates Fibrosis (phenotype) (indirect). PMID 24877152, PMID 30017632
2. SMAD3/SMAD4 (complex) up-regulates M2_polarization (phenotype) (indirect). PMID 27418133, PMID 22703233
3. SMAD3/SMAD4 (complex) down-regulates the activity of JUN (indirect). PMID 10973958
4. SMAD3/SMAD4 (complex) down-regulates the activity of NfKb-p65/p50 (complex) (indirect). PMID 10973958
5. SMAD3/SMAD4 (complex) down-regulates the activity of PPARG (indirect). PMID 17139329
6. SMAD3/SMAD4 (complex) down-regulates Skeletal_muscle_differentiation (phenotype) (indirect). PMID 12244043
7. SMAD3/SMAD4 (complex) up-regulates the activity of AP1 (complex) by binding. PMID 22926518, PMID 9732876
8. SMAD3/SMAD4 (complex) up-regulates the activity of ATF2 by binding. PMID 10085140
9. SMAD3/SMAD4 (complex) up-regulates the activity of HMGA2 by binding. PMID 18832382
10. SMAD3/SMAD4 (complex) up-regulates the activity of JUN by binding. PMID 9732876
11. SMAD3/SMAD4 (complex) up-regulates the activity of YAP1 by binding. PMID 33358571
12. SMAD3/SMAD4 (complex) down-regulates the activity of CEBPA by binding. PMID 12524424
13. SMAD3/SMAD4 (complex) down-regulates the activity of CEBPB by binding. PMID 12524424
14. SMAD3/SMAD4 (complex) down-regulates CEBPD by binding. PMID 12524424
15. SMAD3/SMAD4 (complex) down-regulates the activity of MYOD1 by binding. PMID 12244043
16. SMAD3/SMAD4 (complex) increases the expression of BCL2L11 by transcriptional regulation (indirect). PMID 17960585
17. SMAD3/SMAD4 (complex) increases the expression of CDKN2B by transcriptional regulation (indirect). PMID 11013220
18. SMAD3/SMAD4 (complex) increases the expression of JUNB by transcriptional regulation (indirect). PMID 9694870
19. SMAD3/SMAD4 (complex) up-regulates LEF1 by transcriptional regulation (indirect). PMID 10890911
20. SMAD3/SMAD4 (complex) increases the expression of NANOG by transcriptional regulation. PMID 19279133, PMID 18682241
21. SMAD3/SMAD4 (complex) increases the expression of SERPINE1 by transcriptional regulation (indirect). PMID 9606191
22. SMAD3/SMAD4 (complex) increases the expression of SNAI1 by transcriptional regulation. PMID 18832382
23. SMAD3/SMAD4 (complex) down-regulates the activity of CEBPB by transcriptional regulation. PMID 17139329
24. SMAD3/SMAD4 (complex) represses the expression of MYC by transcriptional regulation. PMID 11689553
25. SMAD3/SMAD4 (complex) down-regulates the activity of MYOD1 by transcriptional regulation (indirect). PMID 12244043